Relations of Homo sapiens TGFB1I1 in PhosphoSitePlus, through Pathway Commons

TGFB1I1 has its phosphorylation controlled by FYN [PMID 10838081, 11856738, 21983960, 23322602, 25159151, 25884760 and 1 more]; PTK2B [PMID 10838081, 11856738, 21983960, 23322602, 25159151, 25884760 and 1 more].